Functional roles, each with the reactions it catalyses.

Glutamine synthetase type I (EC 6.3.1.2)
  rxn00187: ATP + NH3 + L-Glutamate <=> ADP + Phosphate + L-Glutamine + H+
  rxn03406: ATP + NH3 + Undecaprenyl-diphospho-N-acetylmuramoyl-(N-acetylglucosamine)-L-alanyl-D-glutamyl-L-lysyl-D-alanyl-D-alanine <=> ADP + Phosphate + H+ + Undecaprenyl-diphospho-N-acetylmuramoyl-(N-acetylglucosamine)-L-alanyl-D-glutaminyl-L-lysyl-D-alanyl-D-alanine
  rxn03407: ATP + NH3 + Undecaprenyl-diphospho-N-acetylmuramoyl-(N-acetylglucosamine)-L-alanyl-gamma-D-glutamyl-L-lysyl-D-alanyl-D-alanine <=> ADP + Phosphate + H+ + Undecaprenyl-diphospho-N-acetylmuramoyl-(N-acetylglucosamine)-L-alanyl-D-isoglutaminyl-L-lysyl-D-alanyl-D-alanine
  rxn03409: ATP + NH3 + Undecaprenyl-diphospho-N-acetylmuramoyl--N-acetylglucosamine-L-ala-D-glu-meso-2-6-diaminopimeloyl-D-ala-D-ala <=> ADP + Phosphate + H+ + Undecaprenyl-diphospho-N-acetylmuramoyl-(N-acetylglucosamine)-L-alanyl-D-glutaminyl-meso-2,6-diaminopimeloyl-D-alanyl-D-alanine
Glutamine synthetase type II, eukaryotic (EC 6.3.1.2)
  rxn00187: ATP + NH3 + L-Glutamate <=> ADP + Phosphate + L-Glutamine + H+
Glutamine synthetase type III, GlnN (EC 6.3.1.2)
  rxn00187: ATP + NH3 + L-Glutamate <=> ADP + Phosphate + L-Glutamine + H+
Glutamine synthetase, clostridia type (EC 6.3.1.2)
  rxn00187: ATP + NH3 + L-Glutamate <=> ADP + Phosphate + L-Glutamine + H+
Putative glutamine synthetase, Rickettsiales type (EC 6.3.1.2)
  rxn00187: ATP + NH3 + L-Glutamate <=> ADP + Phosphate + L-Glutamine + H+
Glutamate racemase (EC 5.1.1.3)
  rxn00193: L-Glutamate <=> D-Glutamate
UDP-N-acetylmuramoylalanine--D-glutamate ligase (EC 6.3.2.9)
  rxn02008: ATP + D-Glutamate + UDP-N-acetylmuramoyl-L-alanine <=> ADP + Phosphate + H+ + UDP-N-acetylmuramoyl-L-alanyl-D-glutamate
UDP-N-acetylmuramoylalanyl-D-glutamate--2,6-diaminopimelate ligase (EC 6.3.2.13)
  rxn02011: ATP + meso-2,6-Diaminopimelate + UDP-N-acetylmuramoyl-L-alanyl-D-glutamate <=> ADP + Phosphate + H+ + UDP-N-acetylmuramoyl-L-alanyl-D-gamma-glutamyl-meso-2-6-diaminopimelate
N-acetylglucosamine-1-phosphate uridyltransferase (EC 2.7.7.23)
  rxn00293: UTP + H+ + N-Acetyl-D-glucosamine1-phosphate <=> PPi + UDP-N-acetylglucosamine
  rxn03638: Acetyl-CoA + D-Glucosamine1-phosphate <=> CoA + H+ + N-Acetyl-D-glucosamine1-phosphate
N-acetylglucosamine-1-phosphate uridyltransferase eukaryotic (EC 2.7.7.23)
  rxn00293: UTP + H+ + N-Acetyl-D-glucosamine1-phosphate <=> PPi + UDP-N-acetylglucosamine
UDP-N-acetylglucosamine 1-carboxyvinyltransferase (EC 2.5.1.7)
  rxn00461: UDP-N-acetylglucosamine + Phosphoenolpyruvate <=> Phosphate + UDP-N-acetylglucosamine enolpyruvate
UDP-N-acetylenolpyruvoylglucosamine reductase (EC 1.1.1.158)
  rxn02285: NADPH + H+ + UDP-N-acetylglucosamine enolpyruvate => NADP + UDP-MurNAc
UDP-N-acetylmuramate--alanine ligase (EC 6.3.2.8)
  rxn02286: ATP + L-Alanine + UDP-MurNAc <=> ADP + Phosphate + H+ + UDP-N-acetylmuramoyl-L-alanine
Phospho-N-acetylmuramoyl-pentapeptide-transferase (EC 2.7.8.13)
  rxn03903: Undecaprenylphosphate + UDPMurAc(oyl-L-Ala-D-gamma-Glu-L-Lys-D-Ala-D-Ala) <=> UMP + MurAc(oyl-L-Ala-D-gamma-Glu-L-Lys-D-Ala-D-Ala)-diphospho- undecaprenol
  rxn03904: Undecaprenylphosphate + UDP-N-acetylmuramoyl-L-alanyl-D-glutamyl-6-carboxy-L-lysyl-D-alanyl- D-alanine <=> UMP + Undecaprenyl-diphospho-N-acetylmuramoyl-L-alanyl-D-glutamyl-meso-2-6-diaminopimeloyl-D-alanyl-D-alanine
UDP-N-acetylglucosamine--N-acetylmuramyl-(pentapeptide) pyrophosphoryl-undecaprenol N-acetylglucosamine transferase (EC 2.4.1.227)
  rxn03408: UDP-N-acetylglucosamine + Undecaprenyl-diphospho-N-acetylmuramoyl-L-alanyl-D-glutamyl-meso-2-6-diaminopimeloyl-D-alanyl-D-alanine <=> UDP + H+ + Undecaprenyl-diphospho-N-acetylmuramoyl--N-acetylglucosamine-L-ala-D-glu-meso-2-6-diaminopimeloyl-D-ala-D-ala
  rxn03933: UDP-N-acetylglucosamine + MurAc(oyl-L-Ala-D-gamma-Glu-L-Lys-D-Ala-D-Ala)-diphospho- undecaprenol <=> UDP + H+ + Undecaprenyl-diphospho-N-acetylmuramoyl-(N-acetylglucosamine)-L-alanyl-gamma-D-glutamyl-L-lysyl-D-alanyl-D-alanine
Multimodular transpeptidase-transglycosylase (EC 2.4.1.129) (EC 3.4.-.-)
  rxn10199: Undecaprenyl-diphospho-N-acetylmuramoyl--N-acetylglucosamine-L-ala-D-glu-meso-2-6-diaminopimeloyl-D-ala-D-ala + Peptidoglycan polymer (n-1 subunits) <=> H+ + Bactoprenyl diphosphate + Peptidoglycan polymer (n subunits)

These steps belong to the SEED subsystem Peptidoglycan Biosynthesis 2.
Class: Cell Wall and Capsule